HABP2: innate immunity interactions
Curated in InnateDB. Organism: Homo sapiens.

HNF1A interacts with HABP2 (physical association; HABP2 dna). chromatin immunoprecipitation assays, hepatocyte, liver, PMID 14988562
HNF4A interacts with HABP2 (physical association; HABP2 dna). chromatin immunoprecipitation assays, hepatocyte, liver, PMID 14988562